Automatic matches of the figure's words to Homo sapiens gene names (unchecked): S100A9, TLR2, TLR9, TLR3, TLR4

Caption: a: infection of virus can stimulate airway epithelium and produce antimicrobiota defense through IL-22/IL-22R signaling pathway. b: the colonization of bacterial pathogens could cause the release of IL-8/IL-6/TNF-α/IFN-γ. c1: cigarette smoking (CS) could induce the release of damage-associated molecular patterns (DAMPs). DAMPs can activate the innate immune system by binding to pattern recognition receptors (PRRs), such as TLR2, TLR4, and TLR9, and further induce CXCL8 release via TLR9 activation. c2: CS increase the expression of both p50 and p65 subunits of NF-kappaB in neutrophils and reduce the spontaneous apoptosis of neutrophils. c3: CS could cause the degranulation of secondary granules. This contributes to the accumulation of neutrophils and inflammation within the airways of smokers. c4: the efferocytosis damage caused by CS can increase the release of proteases and elastases. It not only impairs the antimicrobial defense but also (d) promotes the pulmonary inflammation and tissue degradation.
Paper: Advanced Role of Neutrophils in Common Respiratory Diseases. Jinping Liu, et al. J Immunol Res. 2017;2017:6710278. PMC5447318, F2
Pathway figure: Infection of virus can stimulate airway epithelium and produce antimicrobiota defense through IL-22/IL-22R signaling pathway
